MNXR207012: reaction in the MetaNetX namespace

Reaction: tolcapone (MNXM87394) [side 1] = tolcapone (MNXM87394) [side 2]
Mass and charge balanced. Transport between compartments.
Compounds:
- tolcapone (MNXM87394; chebi:63630), C14H11NO5, charge 0, SMILES CC1=CC=C(C(=O)C2=CC(O)=C(O)C([N+](=O)[O-])=C2)C=C1

The same reaction in each source database:
- VMH TOLCPte: Tolcapone  [cytosol] => Tolcapone  [extracellular]
- VMH TOLCPtepp: Tolcapone  [cytosol] => Tolcapone  [periplasm]
- VMH TOLCPtex: Tolcapone  [extracellular] => Tolcapone  [periplasm]
